zinc finger BED domain-containing protein 2
KEGG ortholog K24638
Symbol: ZBED2

Functional classification:
KEGG Orthology (KO) > Brite Hierarchies > Protein families: genetic information processing > Transcription factors
Transcription factors > Eukaryotic type > Zinc finger > Cys2His2 BED

Genes in model organisms:
Homo sapiens (human): ZBED2

References:
Somerville TDD et al. ZBED2 is an antagonist of interferon regulatory factor 1 and modifies cell identity in pancreatic cancer. Proc Natl Acad Sci U S A 117:11471-11482 (2020) PMID:32385160
